Pathway figure: Interdependent roles for hypoxia inducible factor and nuclear factorKB in hypoxic inflammation
Paper: Interdependent roles for hypoxia inducible factor and nuclear factor-κB in hypoxic inflammation. Cormac T Taylor. J Physiol. 2008 Sep 1;586(Pt 17):4055-4059. PMC2652186, Figure 2
Possible Homo sapiens genes, matched automatically to the figure's text: CHUK, IKBKB, IKBKG, NFKB1

Caption: During chronic inflammation, elevated cytokine levels promote inflammation through activation of the canonical (IKK complex-dependent) NF-κB pathway. Simultaneous hypoxia facilitates this response by decreasing hydroxylase activity which serves to de-repress NF-κB signalling.
